Pathway figure: Glycans and the Platelet Life Cycle
Paper: Glycans and the Platelet Life Cycle. Renhao Li, et al. Platelets. ;27(6):505-511. PMC5396182, Figure 3
Text mining of the figure suggests these Homo sapiens genes: BCL2, VWF

Caption: Platelets circulate with a lifespan of 7-10 days in humans. Platelet clearance is mediated by autoreactive antibodies towards the integrin αIIbβ3 and the VWF receptor complex GPIb-IX subunit GPIbα. Some anti-GPIbα, but not anti-αIIbβ3 antibodies induce platelet desialylation, thereby diverging platelet clearance to hepatic AMRs. Binding of VWF may also induce platelet desialylation and clearance under certain circumstances. Following plasma factor (autoantibodies or VWF) binding, platelets may be also cleared by galactose-binding lectins. Platelet survival also depends on the interplay between pro-survival and pro-apoptotic members of the Bcl-2 family, which are critical regulators of the intrinsic apoptotic pathway. Platelet clearance via scavenger receptors is accelerated in mice lacking the pro-survival proteins Bcl-2, Bcl-xL and Mcl-1. In vivo aging (senescence signal) induces platelet desialylation, possibly by intrinsic sialidases normally contained in intracellular lysosome compartments.
